Pathway: tetrahydrofolate interconversion
Organism: Proteus mirabilis (strain HI4320)

Class: One-carbon metabolism

Member: Formate--tetrahydrofolate ligase, gene fhs (PMI0670), UniProt B4ET09, EC 6.3.4.3
  (6S)-5,6,7,8-tetrahydrofolate + formate + ATP = (6R)-10-formyltetrahydrofolate + ADP + phosphate [RHEA:20221]
  Evidence for the pathway: by sequence model
Member: Bifunctional protein FolD, gene folD (PMI2155), UniProt B4F1G5, EC 1.5.1.5, 3.5.4.9
  (6R)-5,10-methylene-5,6,7,8-tetrahydrofolate + NADP(+) = (6R)-5,10-methenyltetrahydrofolate + NADPH [RHEA:22812]
  (6R)-5,10-methenyltetrahydrofolate + H2O = (6R)-10-formyltetrahydrofolate + H(+) [RHEA:23700]
  Evidence for the pathway: by sequence model
Member: Serine hydroxymethyltransferase, gene glyA (PMI1867), UniProt B4EZV5, EC 2.1.2.1
  (6R)-5,10-methylene-5,6,7,8-tetrahydrofolate + glycine + H2O = (6S)-5,6,7,8-tetrahydrofolate + L-serine [RHEA:15481]
  Cofactors: pyridoxal 5'-phosphate
  Location: Cytoplasm
  Function: Catalyzes the reversible interconversion of serine and glycine with tetrahydrofolate (THF) serving as the one-carbon carrier. This reaction serves as the major source of one-carbon groups required for the biosynthesis of purines, thymidylate, methionine, and other important biomolecules. Also exhibits THF-independent aldolase activity toward beta-hydroxyamino acids, producing glycine and aldehydes, via a retro-aldol mechanism.
  Evidence for the pathway: by sequence model
